# FFAR4
Organism: Homo sapiens
Identifier: Q5NUL3
Protein name: Free fatty acid receptor 4

Regulation collected from pathway and interaction resources:
PRKCA (Protein kinase C alpha type) acts on FFAR4 [PhosphoSite, iPTMnet; PMID 24412271, 24817122]
Signalling regulators without a cited paper, each acts on FFAR4: GRK1 [PhosphoSite, iPTMnet]
11005 acts on FFAR4 [Guide2Pharma; PMID 22282525]
445639 acts on FFAR4 [Guide2Pharma; PMID 22282525]
5280450 acts on FFAR4 [Guide2Pharma; PMID 16702987]
5280934 acts on FFAR4 [Guide2Pharma; PMID 22519963]
57522038 activates FFAR4 [SIGNOR; PMID 31160049]
Phosphorylation at Thr363 by GRK1 [PhosphoSite]; PRKCA [PhosphoSite]
Phosphorylation at Ser366 by GRK1 [PhosphoSite]; PRKCA [PhosphoSite]
Phosphorylation at Ser373 by GRK1 [PhosphoSite]; PRKCA [PhosphoSite]

Intercellular roles and location: cell surface, extracellular, intracellular, plasma membrane, plasma membrane transmembrane, receptor, transmembrane